Relations of Homo sapiens KCND2 in PathBank, through Pathway Commons
Pathway Commons derived these pairs by rule from the database's reactions. Any PMIDs belong to those reactions, and may not test the pair.

KCND2 catalyses a step that precedes the step catalysed by SLC12A1 [PMID 7629105, 8640224, 9023774, 9230439, 9355073, 9452476 and 55 more].